Organism: Agrobacterium fabrum (strain C58 / ATCC 33970) (Agrobacterium tumefaciens (strain C58))

Member: Apolipoprotein N-acyltransferase, gene lnt (Atu0360), UniProt Q8UID7, EC 2.3.1.269
  N-terminal S-1,2-diacyl-sn-glyceryl-L-cysteinyl-[lipoprotein] + a glycerophospholipid = N-acyl-S-1,2-diacyl-sn-glyceryl-L-cysteinyl-[lipoprotein] + a 2-acyl-sn-glycero-3-phospholipid + H(+) [RHEA:48228]
  Location: Cell inner membrane; Multi-pass membrane protein
  Evidence for the pathway: by sequence model

Pathway: lipoprotein biosynthesis (N-acyl transfer) (protein modification) in Agrobacterium fabrum (strain C58 / ATCC 33970) (Agrobacterium tumefaciens (strain C58)).
